Pathway figure: Involvement of SKP2 in hematological malignanices
Paper: SKping cell cycle regulation: role of ubiquitin ligase SKP2 in hematological malignancies. Jonahunnatha Nesson George William, et al. Front Oncol. 2024;14(NA). PMC10978726, F4
Automatic matches of the figure's words to Homo sapiens gene names (unchecked): SKP2, CDK2, MYC, GRB2, BCR, GAB2

Caption: Involvement of SKP2 in hematological malignanices. SKP2, a critical player in hematological malignancies, features prominently in various cancers including acute myeloid leukemia (AML), chronic lymphocytic leukemia (CLL), and T-cell acute lymphoblastic leukemia (T-ALL), chronic myelogenous leukemia (CML), multiple myeloma, primary effusion lymphoma (PEL), and diffuse large B-cell lymphoma (DLBCL), Extranodal natural killer (NK)/T-cell lymphoma and myeloproliferative diseases. Mediated through diverse pathways such as PI3K/Akt, NFkB, and MYC, overexpression of SKP2 is often correlated with aggressive disease and poor outcomes, highlighting its significance in cancer biology and emphasizing the need for targeted therapeutic interventions
